Succinate/fumarate mitochondrial transporter (SFC1, YJR095W, UniProt P33303); also called Regulator of acetyl-CoA synthase activity

Organism: Saccharomyces cerevisiae S288C
Location: Mitochondrion inner membrane; Multi-pass membrane protein
General function: Involved in binding
Specific function: Transports cytoplasmic succinate, derived from isocitrate by the action of isocitrate lyase in the cytosol, into the mitochondrial matrix in exchange for fumarate

Metabolites:
Fumaric acid; Succinic acid

Gene Ontology:
Component: organelle inner membrane; mitochondrial inner membrane; cell part; membrane; organelle membrane
Function: binding; transporter activity
Process: transmembrane transport; establishment of localization; transport

References:
PMID 7908717, PMID 8641269, PMID 17322287, PMID 9395087